MIBiG BGC0000450: triostin A

Organism: Streptomyces triostinicus (NCBI taxon 45399)
Biosynthetic class: NRPS, Type I
Locus: AB366635.1
Annotation: completeness unknown, quality questionable.

Compounds
triostin A: C50H62N12O12S2, 1086.4052 Da; SMILES CC(C)C1N(C)C(=O)C2CSSCC(N(C)C(=O)C(C)NC(=O)C(COC1=O)NC(=O)C1=CN=C3C=CC=CC3=N1)C(=O)N(C)C(C(C)C)C(=O)OCC(NC(=O)C1=CN=C3C=CC=CC3=N1)C(=O)NC(C)C(=O)N2C; bioactivity: cytotoxic; database ids npatlas:NPA013641, pubchem:316447

Genes, in cluster order
trsD (BAH04156.1; 327 aa, + strand): putative ABC transporter. predicted role: transport
trsE (BAH04157.1; 274 aa, + strand): putative ABC transporter. predicted role: transport
trsF (BAH04158.1; 401 aa, + strand): putative esterase
trsG (BAH04159.1; 167 aa, - strand): putative DNA-binding response regulator
trsH (BAH04160.1; 70 aa, - strand): MbtH-like protein. predicted role: biosynthetic, additional
trsI (BAH04161.1; 3152 aa, - strand): putative non-ribosomal peptide synthetase. predicted role: biosynthetic; domain order Condensation_LCL - AMP-binding - nMT - PCP - Condensation_LCL - AMP-binding - nMT - PCP - Thioesterase
MIPLSYAQRRMWFINRFEGPSSTYNIPLLLRFHGSLDTAALRAAFQDVLV (BAH04162.1; 2685 aa, - strand): trsJ. predicted role: biosynthetic; domain order Condensation_Starter - AMP-binding - PCP - Epimerization - TIGR01720 - Cglyc - AMP-binding - PCP
trsK (BAH04163.1; 232 aa, + strand): putative SAM-dependent methyltransferase. predicted role: biosynthetic, additional
trsL (BAH04164.1; 461 aa, + strand): hypothetical protein
trsM (BAH04165.1; 792 aa, + strand): UvrA-like protein. predicted role: transport
trsN (BAH04166.1; 312 aa, + strand): putative oxidoreductase. predicted role: biosynthetic, additional; domains Pyr_redox_2, DAO
trsO (BAH04167.1; 459 aa, - strand): putative FAD-dependent oxidoreductase. predicted role: biosynthetic, additional; domains DAO
trsP (BAH04168.1; 362 aa, - strand): putative dehydrogenase
trsQ (BAH04169.1; 248 aa, - strand): putative thioesterase. predicted role: biosynthetic, additional; domain order Thioesterase
trsB (BAH04170.1; 401 aa, + strand): putative cytochrome P450. predicted role: biosynthetic, additional; domains p450
trsA (BAH04171.1; 527 aa, + strand): AMP-binding ligase. predicted role: biosynthetic, additional; domain order AMP-binding
trsC (BAH04172.1; 247 aa, - strand): putative tryptophan 2,3-dioxygenase
trsR (BAH04173.1; 592 aa, + strand): putative non-ribosomal peptide synthetase. predicted role: biosynthetic; domain order AMP-binding - PCP

Assembly line
Modules named Unk have no recorded position, so they may be out of order or listed twice.
Module Unk01 on trsI (NRPS type1): adenylation selecting cysteine [Structure-based inference [doi:10.1002/btpr.34]]
Module Unk02 on trsI (NRPS type1): adenylation selecting valine [Structure-based inference [doi:10.1002/btpr.34]]
Module Unk03 on MIPLSYAQRRMWFINRFEGPSSTYNIPLLLRFHGSLDTAALRAAFQDVLV (NRPS type1): adenylation selecting serine [Structure-based inference [doi:10.1002/btpr.34]]
Module Unk04 on MIPLSYAQRRMWFINRFEGPSSTYNIPLLLRFHGSLDTAALRAAFQDVLV (NRPS type1): adenylation selecting alanine [Structure-based inference [doi:10.1002/btpr.34]]
Module Unk05 on trsA (NRPS type1): adenylation selecting quinoxaline-2-carboxylic acid [Structure-based inference [doi:10.1002/btpr.34]]
Module Unk06 on trsR (NRPS type1): adenylation selecting tryptophan [Structure-based inference]

References: PMID 19194935, doi:10.1002/btpr.34